3,6-dihydroxypyridine-2,5-dione (cpd31762) in ModelSEED biochemistry

formula C5H2NO4, charge -1, mass 141.083; SMILES O=C1CC(=O)C(=O)[N-]C1=O; InChIKey GEGLGDHHDKDRJE-UHFFFAOYSA-M

MetaCyc CPD-16803

Formed in:
- H2O + O2 + FADH2 + 2,3,5-trichloro-6-hydroxypyridine => FAD + 3 H+ + 3 Cl- + 3,6-dihydroxypyridine-2,5-dione (rxn41633)
- H2O + 3-chloro-6-hydroxypyridine-2,5-dione <=> H+ + Cl- + 3,6-dihydroxypyridine-2,5-dione (rxn48434)
- O2 + FADH2 + 6-chloropyridine-2,3,5-triol => H2O + FAD + H+ + Cl- + 3,6-dihydroxypyridine-2,5-dione (rxn60711)
Consumed in:
- H2O + 3,6-dihydroxypyridine-2,5-dione <=> 5-amino-2,4,5-trioxopentanoate (rxn46179)